Reaction catalysed:
- Specifically hydrolyzes mismatched double-stranded DNA and polynucleotides, releasing free uracil

Swiss-Prot proteins (51 in 51 organisms):
- Citrobacter koseri (strain ATCC BAA-895 / CDC 4225-83 / SGSC4696): mug (A8APW0)
- Cronobacter sakazakii (strain ATCC BAA-894) (Enterobacter sakazakii): mug (A7MJU3)
- Enterobacter sp. (strain 638): mug (A4WEK3)
- Escherichia coli (strain 55989 / EAEC): mug (B7LH04)
- Escherichia coli (strain ATCC 8739 / DSM 1576 / NBRC 3972 / NCIMB 8545 / WDCM 00012 / Crooks): mug (B1IRP8)
- Escherichia coli (strain K12 / DH10B): mug (B1XG73)
- Escherichia coli (strain K12 / MC4100 / BW2952): mug (C4ZQY5)
- Escherichia coli (strain K12): mug (P0A9H1)
- Escherichia coli (strain SE11): mug (B6I441)
- Escherichia coli (strain SMS-3-5 / SECEC): mug (B1LF61)
- Escherichia coli (strain UTI89 / UPEC): mug (Q1R6R1)
- Escherichia coli O139:H28 (strain E24377A / ETEC): mug (A7ZRV0)
- Escherichia coli O157:H7: mug (Q8XAN4)
- Escherichia coli O157:H7 (strain EC4115 / EHEC): mug (B5YRA8)
- Escherichia coli O17:K52:H18 (strain UMN026 / ExPEC): mug (B7ND57)
- Escherichia coli O1:K1 / APEC: mug (A1AFY9)
- Escherichia coli O45:K1 (strain S88 / ExPEC): mug (B7MB04)
- Escherichia coli O6:H1 (strain CFT073 / ATCC 700928 / UPEC): mug (P0A9H2)
- Escherichia coli O6:K15:H31 (strain 536 / UPEC): mug (Q0TD38)
- Escherichia coli O7:K1 (strain IAI39 / ExPEC): mug (B7NJT2)
- Escherichia coli O8 (strain IAI1): mug (B7LZL8)
- Escherichia coli O81 (strain ED1a): mug (B7N0L8)
- Escherichia coli O9:H4 (strain HS): mug (A8A4M5)
- Escherichia fergusonii (strain ATCC 35469 / DSM 13698 / CCUG 18766 / IAM 14443 / JCM 21226 / LMG 7866 / NBRC 102419 / NCTC 12128 / CDC 0568-73): mug (B7LQE3)
- Klebsiella pneumoniae subsp. pneumoniae (strain ATCC 700721 / MGH 78578): mug (A6TE50)
- Klebsiella variicola (strain 342) (Klebsiella pneumoniae): mug (B5XU18)
- Pectobacterium atrosepticum (strain SCRI 1043 / ATCC BAA-672) (Erwinia carotovora subsp. atroseptica): mug (Q6D9D7)
- Pectobacterium carotovorum subsp. carotovorum (strain PC1): mug (C6DKG5)
- Salmonella agona (strain SL483): mug (B5F6A8)
- Salmonella arizonae (strain ATCC BAA-731 / CDC346-86 / RSK2980): mug (A9MPV1)
- Salmonella choleraesuis (strain SC-B67): mug (Q57JP7)
- Salmonella dublin (strain CT_02021853): mug (B5FHU7)
- Salmonella enteritidis PT4 (strain P125109): mug (B5QZ48)
- Salmonella gallinarum (strain 287/91 / NCTC 13346): mug (B5REH0)
- Salmonella heidelberg (strain SL476): mug (B4TI63)
- Salmonella newport (strain SL254): mug (B4T682)
- Salmonella paratyphi A (strain AKU_12601): mug (B5BG24)
- Salmonella paratyphi A (strain ATCC 9150 / SARB42): mug (Q5PKX5)
- Salmonella paratyphi B (strain ATCC BAA-1250 / SPB7): mug (A9N5Z1)
- Salmonella paratyphi C (strain RKS4594): mug (C0PYY5)
- Salmonella schwarzengrund (strain CVM19633): mug (B4TVU6)
- Salmonella typhi: mug (Q8XFG2)
- Salmonella typhimurium (strain LT2 / SGSC1412 / ATCC 700720): mug (Q7CPR7)
- Schizosaccharomyces pombe (strain 972 / ATCC 24843) (Fission yeast): thp1 (O59825)
- Serratia marcescens: mug (P43343)
- Serratia proteamaculans (strain 568): mug (A8GJV5)
- Shigella boydii serotype 18 (strain CDC 3083-94 / BS512): mug (B2U1S3)
- Shigella boydii serotype 4 (strain Sb227): mug (Q31WW5)
- Shigella dysenteriae serotype 1 (strain Sd197): mug (Q32BP9)
- Shigella flexneri serotype 5b (strain 8401): mug (Q0T0J4)
- Shigella sonnei (strain Ss046): mug (Q3YXH4)

This is EC 3.2.2.28, double-stranded uracil-DNA glycosylase.
Other names: dsUDG
Class: Hydrolases (EC 3.-.-.-) > Glycosylases (EC 3.2.-.-) > Hydrolyzing N-glycosyl compounds (EC 3.2.2.-)
Comments:
- No activity on DNA containing a T/G mispair or single-stranded DNA containing either a site-specific uracil or 3,N(4)-ethenocytosine residue, significant role for double-stranded uracil-DNA glycosylase in mutation avoidance in non-dividing Escherichia coli.
- Uracil-DNA glycosylases are widespread enzymes that are found in all living organisms.
- Uracil-DNA glycosylase (EC 3.2.2.27) and double-stranded uracil-DNA glycosylase (EC 3.2.2.28) form a central part of the DNA-repair machinery since they initiate the DNA base-excision repair pathway by hydrolyzing the N-glycosidic bond between uracil and the deoxyribose sugar thereby catalyzing the removal of mis-incorporated uracil from DNA.
